ADAM28
Organism: Homo sapiens
Protein name: Disintegrin and metalloproteinase domain-containing protein 28

Ligands in cell-cell communication lists:
ITGA4 (Integrin alpha-4): listed by Cellinker (via LIANA); most lists have ligand and receptor the other way round